Recon3D flux-consistent model: Methionine and cysteine metabolism
Organism: Homo sapiens
46 reactions and 35 genes.

1. 2-Aminoacrylate Sulfotransferase
   2-Aminoacrylic Acid + Nicotinamide Adenine Dinucleotide Phosphate - Reduced + 3'-Phosphoadenylyl Sulfate -> Nicotinamide Adenine Dinucleotide Phosphate + L-Cysteic Acid + Adenosine 3,5-Bismonophosphate  (cytosol)
   Genes: SULT1A3
   Evidence: PMID 3346220, 6351723
   Note: -this is a lumped rxn w/ an inferred reduction rxn that occurs in conjunction w/ sulfotransferase step; this reduction step has to occur in order for the transformation (2amac-->Lcyst) to be valid -used NADPH as electron donor since it is a common cofactor involved in biosynthetic steps utilizing oxygen (see Neema for further explanations)  MM

2. L-Cysteate:2-Oxoglutarate Aminotransferase, EC 2.6.1.1
   L-Cysteic Acid + 2-Oxoglutarate <-> L-Glutamate + 3-Sulfonatopyruvate  (cytosol)
   Genes: GOT1
   Evidence: PMID 3346220
   Note: described in PMID: 3346220 and KEGG  MM

3. L-Sulfolactate Dehydrogenase (NAD+), EC 1.1.1.272
   Nicotinamide Adenine Dinucleotide + (S)-3-Sulfonatolactate <-> Proton + Nicotinamide Adenine Dinucleotide - Reduced + 3-Sulfonatopyruvate  (cytosol)
   Genes: MDH1 or MDH1B
   Evidence: PMID 15758220, 3346220
   Note: AMF EC: 1.1.1.272

4. Cysteine Transaminase, EC 2.6.1.3
   2-Oxoglutarate + L-Cysteine <-> L-Glutamate + 3-Mercaptopyruvate  (cytosol)
   Genes: GOT1
   Evidence: PMID 15189131, 7113743

5. 2-Keto-4-Methylthiobutyrate Transamination, Reversible
   L-Glutamate + 2-Keto-4-Methylthiobutyrate <-> 2-Oxoglutarate + L-Methionine  (cytosol)

6. 3-Sulfino-Alanine Transaminase (Irreversible), EC 2.6.1.1
   Proton + 2-Oxoglutarate + 3-Sulfino-L-Alanine -> L-Glutamate + 3-Sulfinopyruvate  (cytosol)
   Genes: GOT1
   Evidence: PMID 3346220
   Note: MM. activity measured in rat, 3-sulfinoalanine is substrate found in human brain

7. 3-Sulfinopyruvate Hydrolase (Spotaneous Reaction), EC 3.13.1
   Water + 3-Sulfinopyruvate -> Proton + Pyruvate + Sulfite  (cytosol)
   Evidence: PMID 3346220

8. L-Cysteine L-Homocysteine-Lyase (Deaminating), EC 4.4.1.1
   Water + L-Cysteine <-> Ammonium + Proton + Pyruvate + Hydrosulfide  (cytosol)
   Genes: CTH
   Evidence: PMID 10212249, 629532

9. L-Serine Hydro-Lyase (Adding Homocysteine), EC 4.2.1.22
   Proton + L-Serine + Hydrosulfide -> Water + L-Cysteine  (cytosol)
   Genes: CBS or LOC102724560
   Evidence: PMID 681363

10. Glutathione:Cystine Oxidoreductase, EC 1.8.4.4
   L-Cystine + 2 Reduced Glutathione <-> 2 L-Cysteine + Glutathione Disulfide (Oxidized Glutathione)  (cytosol)
   Evidence: PMID 15189131, 932033
   Note: reaction according to KEGG  MM

11. 3-Mercaptolactate:Cysteine Reductase
   Nicotinamide Adenine Dinucleotide + L-Cysteine + 3-Mercaptolactate -> Proton + Nicotinamide Adenine Dinucleotide - Reduced + 3-Mercaptolactate-Cysteine Disulfide  (cytosol)
   Evidence: PMID 6945862

12. NADPH:Coa-Glutathione Oxidoreductase, EC 1.8.1.9
   Nicotinamide Adenine Dinucleotide Phosphate + 2 L-Cysteine <-> Proton + Nicotinamide Adenine Dinucleotide Phosphate - Reduced + L-Cystine  (cytosol)
   Genes: TXNRD2 or TXNRD1
   Evidence: PMID 18042542

13. Formation of Sulfocysteine
   Proton + Sulfite + L-Cysteine <-> S-Sulfo-L-Cysteine  (cytosol)
   Evidence: PMID 2621485
   Note: non-enzymatic reaction. Sulfocysteine is excreted in the urine.One proton added for elemental balancing.

14. L-Cysteine:NAD+ Oxidoreductase;, EC 1.8.1.6
   Nicotinamide Adenine Dinucleotide + 2 L-Cysteine -> Proton + Nicotinamide Adenine Dinucleotide - Reduced + L-Cystine  (cytosol)

15. Formation of Homocystine
   2 Reduced Glutathione + L-Homocystine <-> 2 L-Homocysteine + Glutathione Disulfide (Oxidized Glutathione)  (cytosol)
   Evidence: PMID 6808450, 24302617
   Note: The homocystinurias occur as a result of genetically determined defects in the metabolism of homocysteine (15). The most common etiology, cystathionine-P-synthase deficiency, results in a decrease in the rate of conversion of homocysteine to cystathionine and is generally accompanied by hyper&ethionine&ia. Deficiencies in the remethylation of homocysteine to methionine cause homocystinemia accompanied by hypomethioninemia but are much less common. In all these disorders, accumulated homocysteine is oxidized to homocystine, which is found in excessive amounts in blood and urine.

16. Methionine Synthase, EC 2.1.1.13
   5-Methyltetrahydrofolate + L-Homocysteine -> Proton + L-Methionine + 5,6,7,8-Tetrahydrofolate  (cytosol)
   Genes: MTR
   Evidence: PMID 8968736, 9013615

17. Methionine Adenosyltransferase, EC 2.5.1.6
   Water + Adenosine Triphosphate + L-Methionine -> Orthophosphate + S-Adenosyl-L-Methionine + Diphosphate  (cytosol)
   Genes: MAT1A or (MAT2B and MAT2A) or (MAT2B and MAT2A)

18. Histamine N-Methyltransferase, EC 2.1.1.8
   S-Adenosyl-L-Methionine + 5,6,7,8-Tetrahydrofolate -> S-Adenosyl-L-Homocysteine + 5-Methyltetrahydrofolate  (cytosol)
   Genes: HNMT

19. Adenosylhomocysteinase, EC 3.3.1.1
   Water + S-Adenosyl-L-Homocysteine <-> Adenosine + L-Homocysteine  (cytosol)
   Genes: AHCY or AHCYL1 or AHCYL1
   Evidence: PMID 12590576, 2596825

20. Arylesterase, EC 3.1.1.2
   Water + Homocysteine Thiolactone <-> Proton + L-Homocysteine  (cytosol)
   Evidence: PMID 11226414, 12234471

21. Cystathionine Beta-Synthase, EC 4.2.1.22
   L-Serine + L-Homocysteine -> Water + L-Cystathionine  (cytosol)
   Genes: CBS
   Evidence: PMID 681363, 9790750

22. Cystathionine G-Lyase, EC 4.4.1.1
   Water + L-Cystathionine -> Ammonium + 2-Oxobutanoate + L-Cysteine  (cytosol)
   Genes: CTH or CTH
   Evidence: PMID 10727430, 15189131

23. S-Adenosyl-L-Methionine:Sarcosine N-Methyltransferase, EC 1.5.8.4
   Proton + S-Adenosyl-L-Homocysteine + N,N-Dimethylglycine -> S-Adenosyl-L-Methionine + Sarcosine  (cytosol)
   Genes: SARDH or DMGDH

24. N-Acyl-Aliphatic-L-Amino Acid Amidohydrolase, EC 3.5.1.14
   Water + N-Acetylmethionine <-> Acetate + L-Methionine  (cytosol)
   Genes: ACY1
   Evidence: PMID 9518469

25. Methionine Transaminase, EC 3.1.1.3
   Pyruvate + L-Methionine <-> L-Alanine + 4-Methyl-Thio-Oxo-Butyrate  (cytosol)
   Evidence: PMID 1770796, 3689352, 7848263, 619045
   Note: In the alternative transamination (TA) pathway, methionine is transaminated to 4-methyl-thio-2-oxobutyrate, follwed by the rate limting oxidative decarboxylation to 3-methyl-thiopropionate by the branched chain 2-ketoacid-decarboxylase. In normal humans TA pathway exists but is of minor quantitative importance. In the present study we show that a rat skeletal-muscle preparation convert methionine carbon into TCA cycle intermediates, lactate, glutamate, alanine and CO2. The use of pyruvate as the co-substrate increased the recovery of both labels in CO2 and stimulated transamination. alpha-keto

26. Methionine Decarboxylase, EC 3.1.1.3
   Proton + 4-Methyl-Thio-Oxo-Butyrate -> Carbon Dioxide + 3-Methyl-Thio-Propionate  (cytosol)
   Evidence: PMID 100496, 619045
   Note: The metabolism of 3-methylthiopropionate appears to be almost exclusively an hepatic process, on the basis of studies with homogenates of rat tissues. Transamination pathway of methionine may contribute significantly to methionine catabolism, especially when the capabilities of trans-sulfuration have been or impaired. 48% of the methionine transamination occurs in skeletal muscle and 40% in liver. One proton added to substrate side for mass and charge balance.

27. L-Amino-Acid Oxidase, EC 1.4.3.2
   Water + Oxygen + L-Methionine -> Hydrogen Peroxide + Ammonium + 2-Keto-4-Methylthiobutyrate  (cytosol)
   Genes: IL4I1

28. Sulfite Oxidase, EC 1.8.2.1
   Water [cytosol] + Sulfite [cytosol] + 2 Ferricytochrome C [mitochondrion] -> 2 Proton [cytosol] + 2 Ferrocytochrome C [mitochondrion] + Sulfate [cytosol]
   Genes: SUOX
   Evidence: PMID 14729666
   Note: MM/TDV; r0140

29. 3-Mercaptopyruvate:Cyanide Sulfurtransferase, EC 2.8.1.2
   Proton + Sulfite + 3-Mercaptopyruvate -> Pyruvate + Thiosulfate  (cytosol)
   Genes: MPST or TST
   Evidence: PMID 1953758, 851908

30. 3-Mercaptopyruvate:Cyanide Sulfurtransferase, EC 2.8.1.2
   Sulfite + 3-Mercaptopyruvate -> Pyruvate + Thiosulfate  (cytosol)
   Genes: MPST or TST

31. 3-Mercaptolactate:NAD+ Oxidoreductase, EC 1.1.1.27
   Nicotinamide Adenine Dinucleotide + 3-Mercaptolactate <-> Proton + Nicotinamide Adenine Dinucleotide - Reduced + 3-Mercaptopyruvate  (cytosol)
   Genes: LDHAL6B or (LDHB and LDHA) or UEVLD or LDHC or LDHC or LDHB or LDHAL6A or LDHA
   Evidence: PMID 7054184

32. 3-Mercaptopyruvate Sulfurtransferase, EC 2.8.1.2
   Hydrogen Cyanide + 3-Mercaptopyruvate -> Proton + Pyruvate + Thiocyanate  (cytosol)
   Genes: MPST
   Evidence: PMID 4828222
   Note: MM AMF. assay developed to find activity in red and white blood cells

33. 3-Sulfino-Alanine Transaminase (Irreversible), Mitochondrial, EC 2.6.1.1
   Proton + 2-Oxoglutarate + 3-Sulfino-L-Alanine -> L-Glutamate + 3-Sulfinopyruvate  (mitochondrion)
   Genes: GOT2
   Evidence: PMID 3346220
   Note: MM. activity measured in rat, 3-sulfinoalanine is substrate found in human brain

34. 3-Sulfinopyruvate Hydrolase (Spotaneous Reaction), Mitochondrial, EC 3.13.1
   Water + 3-Sulfinopyruvate -> Proton + Pyruvate + Sulfite  (mitochondrion)
   Evidence: PMID 3346220

35. Sulfite:Oxygen Oxidoreductase, EC 1.8.3.1
   Water + Oxygen + Sulfite -> Hydrogen Peroxide + Sulfate  (mitochondrion)
   Genes: SUOX
   Evidence: PMID 12763039, 16475804, 17459792

36. L-Sulfolactate Transport (Cytosol to Extracellular)
   (S)-3-Sulfonatolactate [cytosol] -> (S)-3-Sulfonatolactate [extracellular space]
   Evidence: PMID 15758220

37. Putrescine:Oxygen Oxidoreductase (Deaminating), EC 1.4.3.6
   Water + Oxygen + Putrescine -> Ammonium + Hydrogen Peroxide + 4-Aminobutanal  (extracellular space)
   Genes: AOC1
   Evidence: PMID 12072962, 15795708, 17006978, 6403048

38. Amino-Acid N-Acetyltransferase, EC 2.3.1.1
   Acetyl Coenzyme A + L-Methionine <-> Proton + Coenzyme A + N-Acetylmethionine  (mitochondrion)
   Genes: NAGS
   Evidence: PMID 12459178, 12594532

39. Amino-Acid N-Acetyltransferase, EC 2.3.1.1
   Acetyl Coenzyme A + L-Cysteine <-> Proton + Coenzyme A + N-Acetyl-L-Cysteine  (mitochondrion)
   Genes: NAGS
   Evidence: PMID 7126172, 8898873

40. RE3009C
   3'-Phosphoadenylyl Sulfate + Reduced Thioredoxin -> 2 Proton + Adenosine 3,5-Bismonophosphate + Sulfite + Oxidized Thioredoxin  (cytosol)
   Genes: SULT1A3

41. Hypotaurine Oxidase, Extracellular
   Oxygen + 2 Hypotaurine -> 2 Taurine  (extracellular space)

42. Acireductone Synthase (Homo Sapiens)
   Water + 2,3-Diketo-5-Methylthio-1-Phosphopentane -> Proton + Orthophosphate + 1,2-Dihydroxy-5-(Methylthio)Pent-1-En-3-One  (cytosol)
   Evidence: PMID 21749716
   Note: taken from RBC model

43. Acireductone Dixoygenase 1 (Homo Sapiens)
   Oxygen + 1,2-Dihydroxy-5-(Methylthio)Pent-1-En-3-One -> Proton + Formate + 2-Keto-4-Methylthiobutyrate  (cytosol)
   Evidence: PMID 21749716
   Note: taken from RBC model

44. L-Serine Ammonia-Lyase Ec:4.3.1.17
   L-Serine -> Ammonium + Pyruvate  (cytosol)
   Genes: SDS
   Evidence: PMID 4433562

45. 5- (Methylthio)-2, 3-Dioxopentyl-Phosphate Phosphohydrolase (Isomerizing), EC 3.1.3.77
   Water + 2,3-Diketo-5-Methylthio-1-Phosphopentane -> Orthophosphate + 1,2-Dihydroxy-5-(Methylthio)Pent-1-En-3-One  (cytosol)
   Genes: ENOPH1

46. 1, 2-Dihydroxy-5- (Methylthio)Pent-1-En-3-One:Oxygen Oxidoreductase (Formate-Forming), EC 1.13.11.54
   Oxygen + 1,2-Dihydroxy-5-(Methylthio)Pent-1-En-3-One -> 2 Proton + Formate + 2-Keto-4-Methylthiobutyrate  (cytosol)
   Genes: ADI1

Genes: SULT1A3, GOT1, GOT2, LDHAL6B, LDHB, LDHA, UEVLD, LDHC, LDHAL6A, MPST, MAT1A, MAT2B, MAT2A, MTR, MDH1, MDH1B, SUOX, TXNRD2, TXNRD1, CTH, CBS, LOC102724560, AOC1, TST, NAGS, ACY1, SDS, AHCY, AHCYL1, HNMT, SARDH, DMGDH, ENOPH1, ADI1, IL4I1